Myoclonic-atonic epilepsy
KEGG disease H02361
Category: Nervous system disease

Myoclonic-atonic epilepsy (MAE) is an autosomal dominant disorder caused by mutations in SLC6A1. GAT-1, encoded by SLC6A1, is one of the major gamma-aminobutyric acid (GABA) transporters in the brain and is responsible for reuptake of GABA from the synapse.

Genes:
SLC6A1 (solute carrier family 6 member 1)

Pathways:
GABAergic synapse (hsa04727)
Synaptic vesicle cycle (hsa04721)

Parent group:
Myoclonic-astatic epilepsy
Symptomatic generalized epilepsies

Classification:
Human diseases in ICD-11 classification > 08 Diseases of the nervous system > Epilepsy or seizures > 8A61  Genetic or presumed genetic syndromes primarily expressed as epilepsy

Cross-references:
ICD-11: 8A61.2Y
MeSH: D004831
OMIM: 616421

References:
Carvill GL et al. Mutations in the GABA Transporter SLC6A1 Cause Epilepsy with Myoclonic-Atonic Seizures. Am J Hum Genet 96:808-15 (2015) doi:10.1016/j.ajhg.2015.02.016
Cope DW et al. Enhanced tonic GABAA inhibition in typical absence epilepsy. Nat Med 15:1392-8 (2009) doi:10.1038/nm.2058
